Chronic schizophrenia
Organism: Homo sapiens
Source: DisGeNet, disease

Members (12):
ACE, ASAH1, CHGB, CHRM1, CYP3A4, HSPA9, IGF2BP2, IL2RG, LEP, MLC1, PDLIM5, SP1